Nucleotides in Homo sapiens
Subsystem of iAB_RBC_283, a genome-scale metabolic model of Homo sapiens. It holds 19 reactions and 51 genes.

1. Adenylate kinase (ADK1), EC 2.7.4.3
   AMP + ATP ⇌ 2 ADP  (cytosol)
   Genes: AK1

2. Adenylate cyclase (ADNCYC), EC 4.6.1.1
   ATP → CAMP + Diphosphate  (cytosol)
   Genes: ADCY6 or ADCY6 or ADCY5 or ADCY4 or ADCY7 or ADCY2 or ADCY3 or ADCY1 or ADCY8 or ADCY9

3. 3',5'-cyclic-nucleotide phosphodiesterase (PDE1), EC 3.1.4.53, 3.1.4.17
   CAMP + H2O → AMP + H+  (cytosol)
   Genes: PDE8A or PDE8A or PDE8A or PDE7A or PDE11A or PDE8A or PDE1C or PDE4C or PDE4B or PDE2A or PDE3A or PDE3B or PDE7A or PDE8B or PDE7B or PDE4A or PDE1A or PDE10A or PDE1B or PDE4D or PDE1A or PDE8A or PDE3B

4. Adenosine monophosphate deaminase (AMPDA), EC 3.5.4.17, 3.5.4.6
   AMP + H2O + H+ → IMP + Ammonium  (cytosol)
   Genes: AMPD3

5. IMP dehydrogenase (IMPD), EC 1.1.1.205
   H2O + IMP + NAD+ → H+ + NADH + Xanthosine 5'-phosphate  (cytosol)
   Genes: IMPDH1 or IMPDH2 or IMPDH1

6. GMP synthase (GMPS2), EC 6.3.5.2
   ATP + L-Glutamine + H2O + Xanthosine 5'-phosphate → AMP + L-Glutamate + GMP + 2 H+ + Diphosphate  (cytosol)
   Genes: GMPS

7. Guanylate kinase (GMP:ATP) (GK1), EC 2.7.4.8
   ATP + GMP ⇌ ADP + GDP  (cytosol)
   Genes: GUK1

8. 5'-nucleotidase (GMP) (NTD9), EC 3.1.3.5
   GMP + H2O → Guanosine + Phosphate  (cytosol)
   Genes: NT5C2

9. GMP reductase (GMPR), EC 1.7.1.7
   GMP + 2 H+ + NADPH → IMP + NADP+ + Ammonium  (cytosol)
   Genes: GMPR

10. Ap4A hydrolase, asymmetrically (AP4AH1), EC 3.6.1.61, 3.6.1.17
   P1,P4-Bis(5'-adenosyl) tetraphosphate + H2O → AMP + ATP + 2 H+  (cytosol)
   Genes: NUDT2 or NUDT2 or NUDT2

11. Cytidylate kinase (CMP) (CYTK1), EC 2.7.4.25, 2.7.4.14
   ATP + CMP ⇌ ADP + CDP  (cytosol)
   Genes: CMPK1

12. Nucleoside-diphosphate kinase (ATP:CDP) (NDPK3), EC 2.7.4.6
   ATP + CDP ⇌ ADP + CTP  (cytosol)
   Genes: NME7 or NME7 or NME3 or NME12_AT2 or NME6 or NME12_AT1

13. Guanylate cyclase (GUACYC), EC 4.6.1.2, 4.6.1.1
   GTP → 3',5'-Cyclic GMP + Diphosphate  (cytosol)
   Genes: GUCY2D or Gucy1A2B3_AT1 or Gucy1A2B2_AT1 or Gucy1A3B2_AT1 or GUCY2F or NPR2 or Gucy1A3B3_AT1 or GUCY2C or NPR2 or NPR1

14. Nucleoside-diphosphate kinase (ATP:GDP) (NDPK1), EC 2.7.4.6
   ATP + GDP ⇌ ADP + GTP  (cytosol)
   Genes: NME12_AT2 or NME12_AT1 or NME3 or NME7 or NME6 or NME7

15. Nucleoside-diphosphate kinase (ATP:UDP) (NDPK2), EC 2.7.4.6
   ATP + UDP ⇌ ADP + UTP  (cytosol)
   Genes: NME3 or NME6 or NME7 or NME7 or NME12_AT2 or NME12_AT1

16. 5'-nucleotidase (AMP) (NTD7), EC 3.1.3.5
   AMP + H2O → Adenosine + Phosphate  (cytosol)
   Genes: NT5C2

17. Adenosine kinase (ADNK1), EC 2.7.1.74, 2.7.1.20
   Adenosine + ATP → ADP + AMP + H+  (cytosol)
   Genes: ADK or ADK

18. Purine-nucleoside phosphorylase (Adenosine) (PUNP1), EC 2.4.2.1
   Adenosine + Phosphate ⇌ Adenine + Alpha-D-Ribose 1-phosphate  (cytosol)
   Genes: ZNF384

19. UMP kinase (UMPK), EC 2.7.4.4, 2.7.4.22, 2.7.4.14
   ATP + UMP ⇌ ADP + UDP  (cytosol)
   Genes: CMPK1

Genes: AK1, ADCY6, ADCY5, ADCY4, ADCY7, ADCY2, ADCY3, ADCY1, ADCY8, ADCY9, ADK, AMPD3, NUDT2, CMPK1, GUCY2D, Gucy1A2B3_AT1, Gucy1A2B2_AT1, Gucy1A3B2_AT1, GUCY2F, NPR2, Gucy1A3B3_AT1, GUCY2C, NPR1, NME12_AT2, NME12_AT1, NME3, NME7, NME6, IMPDH1, IMPDH2, GUK1, NT5C2, GMPR, GMPS, ZNF384, PDE8A, PDE7A, PDE11A, PDE1C, PDE4C, PDE4B, PDE2A, PDE3A, PDE3B, PDE8B, PDE7B, PDE4A, PDE1A, PDE10A, PDE1B, PDE4D